2-methyl-2-(methylamino)propanoate(out) + chloride(out) + 2 Na(+)(out) = 2-methyl-2-(methylamino)propanoate(in) + chloride(in) + 2 Na(+)(in)
Rhea reaction RHEA:72235

Left side:
- 2-methyl-2-(methylamino)propanoate [N-methyl-aminoisobutyrate zwitterion] (outside): CHEBI:192077; formula C5H11NO2, charge 0; SMILES C[NH2+]C(C)(C)C(=O)[O-]
- chloride (outside): CHEBI:17996; formula Cl, charge -1; SMILES [Cl-]
- 2 x Na(+) [sodium(1+)] (outside): CHEBI:29101; formula Na, charge 1; SMILES [Na+]
Right side:
- 2-methyl-2-(methylamino)propanoate [N-methyl-aminoisobutyrate zwitterion] (inside): CHEBI:192077; formula C5H11NO2, charge 0; SMILES C[NH2+]C(C)(C)C(=O)[O-]
- chloride (inside): CHEBI:17996; formula Cl, charge -1; SMILES [Cl-]
- 2 x Na(+) [sodium(1+)] (inside): CHEBI:29101; formula Na, charge 1; SMILES [Na+]
Reaction SMILES (left to right): C[NH2+]C(C)(C)C(=O)[O-].[Cl-].[Na+].[Na+]>>C[NH2+]C(C)(C)C(=O)[O-].[Cl-].[Na+].[Na+]
Status: approved, transport across a membrane, chemically balanced.

Enzymes curated in Swiss-Prot (3 proteins, 3 organisms):
- Homo sapiens (Human): SLC6A20, Sodium- and chloride-dependent transporter XTRP3 (Q9NP91; experimental; PMID:15632147)
- Mus musculus (Mouse): Slc6a20a, Sodium- and chloride-dependent transporter XTRP3A (Q8VDB9; experimental; PMID:15689184)
- Rattus norvegicus (Rat): Slc6a20, Sodium- and chloride-dependent transporter XTRP3 (Q64093; by similarity)

Literature: PMID:15689184, PMID:15632147
